Relations between molecules in a Homo sapiens pathway from PathBank.
Pathway Commons derived these pairs by rule from the database's reactions. Any PMIDs belong to those reactions, and may not test the pair.

AADAT catalyses a step that precedes the step catalysed by AASS; DHTKD1 [PMID 2188967, 9727038, 11752427, 12126930, 15946682, 18056995 and 2 more]; DLD, DLST [PMID 2188967, 9727038, 11752427, 12126930, 15946682, 18056995 and 1 more].
AASS catalyses a step that precedes the step catalysed by AADAT; ALDH7A1 [PMID 235294, 1169916, 6434529, 10775527, 16491085, 19885858].
ACAT1 catalyses a step that precedes the step catalysed by ACAT2 [PMID 5725512, 15733928, 17371050]; DHTKD1 [PMID 2188967, 9727038, 11752427, 15946682, 17371050, 20167786 and 2 more]; DLD [PMID 676035, 1429740, 1542694, 2188967, 2365818, 2914958 and 19 more]; DLST [PMID 676035, 1542694, 2188967, 8076640, 9727038, 11752427 and 5 more].
ACAT2 catalyses a step that precedes the step catalysed by ACAT1 [PMID 5725512, 15733928, 17371050]; DHTKD1 [PMID 15733928, 23141293]; DLD [PMID 2365818, 3718468, 9621512, 15733928]; DLST.
ALDH7A1 catalyses a step that precedes the step catalysed by AADAT [PMID 12126930, 16491085, 18056995, 18056996, 19885858].
DHTKD1 catalyses a step that precedes the step catalysed by GCDH [PMID 2188967, 9727038, 11705404, 11752427, 15274622, 15946682 and 2 more].
DLD catalyses a step that precedes the step catalysed by ACAT1 [PMID 676035, 3174635, 9045657, 12372595, 16049940, 16436377 and 2 more]; ACAT2; GCDH [PMID 2188967, 9727038, 11752427, 15274622, 15946682, 18775954].
DLST catalyses a step that precedes the step catalysed by GCDH [PMID 2188967, 9727038, 11752427, 15274622, 15946682, 18775954].
ECHS1 catalyses a step that precedes the step catalysed by HADH [PMID 1121275, 2817332, 4452359, 6137188, 7558027, 7567999 and 27 more]; HSD17B10 [PMID 1121275, 4452359, 6137188, 7558027, 7567999, 7649996 and 26 more].
GCDH catalyses a step that precedes the step catalysed by ECHS1 [PMID 7558027, 9073515, 11705404].
HADH catalyses a step that precedes the step catalysed by ACAT1 [PMID 676035, 3709573, 8687463, 10231530, 17143551, 17143552 and 2 more]; ACAT2; HSD17B10 [PMID 4452359, 6137188, 7567999, 7834997, 8962082, 11750882].
HSD17B10 catalyses a step that precedes the step catalysed by ACAT1 [PMID 676035, 5725512, 12696021, 12872843, 15342248, 17143551 and 2 more]; ACAT2 [PMID 12696021]; HADH [PMID 4452359, 6137188, 7567999, 7834997, 8962082, 11750882].
SLC25A2 catalyses a step that precedes the step catalysed by AASS.
SLC7A2 catalyses a step that precedes the step catalysed by SLC25A2 [PMID 1348489, 7534987, 8954799, 11342143, 11414754, 11591158 and 4 more].
Coenzyme A is consumed under control of ACAT1, ACAT2, DHTKD1, DLD, DLST.
Each of acetoacetyl-CoA, acetyl-CoA is consumed under control of ACAT1, ACAT2.
Each of water, crotonoyl-CoA is consumed under control of ECHS1.
(R)-3-hydroxybutanoyl-CoA is consumed under control of ECHS1, HADH, HSD17B10.
glutaryl-CoA is consumed under control of GCDH.
2-oxoadipic acid is consumed under control of AADAT, DHTKD1, DLD, DLST.
NAD(+) is consumed under control of HADH, HSD17B10.
Each of L-glutamic acid, 2-aminoadipic acid is consumed under control of AADAT.
L-saccharopine is consumed under control of AASS [PMID 6434529, 10775527].
allysine is consumed under control of ALDH7A1 [PMID 21185811].
L-lysine is consumed under control of AASS.
L-pipecolic acid is consumed under control of PIPOX [PMID 10772957].
2-oxoglutaric acid is consumed under control of AADAT, AASS.
Coenzyme A is used to produce acetyl-CoA, glutaryl-CoA.
acetoacetyl-CoA is used to produce acetyl-CoA.
acetyl-CoA is used to produce Coenzyme A, acetoacetyl-CoA.
Each of water, crotonoyl-CoA is used to produce (R)-3-hydroxybutanoyl-CoA.
(R)-3-hydroxybutanoyl-CoA is used to produce NADH, acetoacetyl-CoA, crotonoyl-CoA, hydron, water.
glutaryl-CoA is used to produce crotonoyl-CoA.
2-oxoadipic acid is used to produce 2-aminoadipic acid, 2-oxoglutaric acid, glutaryl-CoA.
NAD(+) is used to produce NADH, acetoacetyl-CoA, hydron.
L-glutamic acid is used to produce 2-aminoadipic acid, 2-oxoglutaric acid.
L-saccharopine is used to produce L-glutamic acid, allysine.
allysine is used to produce 1-piperideine-6-carboxylic acid, 2-aminoadipic acid.
L-lysine is used to produce L-saccharopine.
L-pipecolic acid is used to produce hydrogen peroxide [PMID 10772957]; 1-piperideine-6-carboxylic acid.
2-oxoglutaric acid is used to produce 2-oxoadipic acid, L-glutamic acid, L-saccharopine.
2-aminoadipic acid is used to produce 2-oxoadipic acid, L-glutamic acid.
1-piperideine-6-carboxylic acid is used to produce allysine.
AADAT controls production of 2-aminoadipic acid, 2-oxoadipic acid, 2-oxoglutaric acid, L-glutamic acid.
AASS controls production of L-glutamic acid, allysine; L-saccharopine [PMID 6434529, 10775527].
Each of ACAT1, ACAT2 controls production of Coenzyme A, acetoacetyl-CoA, acetyl-CoA.
ALDH7A1 controls production of 2-aminoadipic acid.
Each of DHTKD1, DLD, DLST controls production of glutaryl-CoA.
ECHS1 controls production of (R)-3-hydroxybutanoyl-CoA, crotonoyl-CoA, water.
GCDH controls production of crotonoyl-CoA.
Each of HADH, HSD17B10 controls production of NADH, acetoacetyl-CoA, hydron.
PIPOX controls production of hydrogen peroxide [PMID 10642506, 10772957, 24043460]; 1-piperideine-6-carboxylic acid [PMID 10772957].
Coenzyme A reacts with 2-oxoadipic acid, acetoacetyl-CoA.
water reacts with crotonoyl-CoA.
(R)-3-hydroxybutanoyl-CoA reacts with NAD(+).
2-oxoadipic acid reacts with L-glutamic acid.
L-lysine reacts with 2-oxoglutaric acid.
2-oxoglutaric acid reacts with 2-aminoadipic acid.
Each of SLC25A2, SLC7A2 controls transport of the chemical L-lysine.
Found in complexes with one another: DHTKD1, DLD, DLST [PMID 29211711].

Genes (15): AADAT, AASS, ACAT1, ACAT2, ALDH7A1, DHTKD1, DLD, DLST, ECHS1, GCDH, HADH, HSD17B10, PIPOX, SLC25A2, SLC7A2
Small molecules (20): (R)-3-hydroxybutanoyl-CoA; 1-piperideine-6-carboxylic acid; 2-aminoadipic acid; 2-oxoadipic acid; 2-oxoglutaric acid; Coenzyme A; L-glutamic acid; L-lysine; L-pipecolic acid; L-saccharopine; NAD(+); NADH; acetoacetyl-CoA; acetyl-CoA; allysine; crotonoyl-CoA; glutaryl-CoA; hydrogen peroxide; hydron; water

Pathway: Saccharopinuria/Hyperlysinemia II